WDR3: innate immunity interactions
Curated in InnateDB. Organism: Homo sapiens.

- EED physically associates with WDR3 (physical association). anti bait coimmunoprecipitation, epithelial cell, prostate gland, PMID 24457600